MNXR116592: RXN-10930.c

Reaction: Holyrine B (MNXM11827) = O-Demethyl-N-demethyl-staurosporine (MNXM9939) + H2O (WATER)
Mass and charge balanced.
Compounds:
- Holyrine B (MNXM11827; chebi:200600), C26H24N4O4, charge 0, SMILES CC1(O)O[C@@H](N2C3=C(C=CC=C3)C3=C2C2=C(C4=C(C=CC=C4)N2)C2=C3C(=O)NC2)C[C@@H](N)[C@H]1O
- O-Demethyl-N-demethyl-staurosporine (MNXM9939; chebi:190756), C26H22N4O3, charge 0, SMILES C[C@]12O[C@H](C[C@@H](N)[C@H]1O)N1C3=C(C=CC=C3)C3=C4C(=O)NCC4=C4C5=C(C=CC=C5)N2C4=C31
- H2O (WATER; mnx:WATER), H2O, charge 0, SMILES [H]O[H]

The same reaction in each source database:
- MetaCyc RXN-10930: holyrine B => 3'-O-demethyl-4'-N-demethyl-staurosporine + H2O
- ModelSEED rxn21227 (RXN-10930.c): holyrine B = H2O + 3'-O-demethyl-4'-N-demethyl-staurosporine
